A compound

Properties
* Formula: C4H5NS
* Exact mass: 99.0143
* Mol weight: 99.16

Pathways
* Glucosinolate biosynthesis (map00966)
* Biosynthesis of secondary metabolites (map01110)
* Inflammatory mediator regulation of TRP channels (map04750)

Name of this compound: Allyl isothiocyanate
KEGG compound C19317
Also called: Mustard oil

Comment
* Same as: D02818

Cross-references
* CAS: 57-06-7
* PubChem: 124489989
* PDB-CCD: UL9[PDBj]
